Aging-associated increases in indoleamine 2,3-dioxygenase (IDO)
Physical Activity and Diet Shape the Immune System during Aging. Christopher Weyh, et al. Nutrients. 2020 Mar;12(3):622. PMC7146449, F2

Aging-associated increases in indoleamine 2,3-dioxygenase (IDO). The process of aging involves proinflammatory pathways, in which the formation of Th1-type cytokine interferon-γ (IFN-γ) is of the utmost relevance. IFN-γ stimulates several enzymes, including indoleamine 2,3-dioxygenase-1 (IDO), which degrades tryptophan into kynurenine, an integral defense mechanism in the cell-mediated immune response. In addition to its role in innate immunity, the kynurenine pathway also plays a role in the regulation of the immune response by slowing down T-cell proliferation. Some tryptophan catabolites have been shown to be involved in the feedback inhibition of T-cell activation via regulatory T-cells, and thus immunosuppression. A supply of certain nutrients and bioactive compounds (such as antioxidants, n-3 PUFAs, or probiotics) can suppress (“−”) IDO activity and slow down Th1-type immune activation cascades. On the other hand, physical exercise stimulates the (“+”) induction of IDO, which is associated with an accelerated tryptophan breakdown and an increased kynurenine/tryptophan ratio []. Kynurenine metabolites can affect the brain and several other organs in peripheral tissues, where they induce local and systemic adaptations (see the main text for a description) []. Therefore, it is likely that kynurenine and its metabolites may contribute to the mediation of the health benefits of exercise and nutritional supplements.
